Type: protein
Organism: Homo sapiens

Targets:
1. [this protein] up-regulates the activity of ARNT by binding. PMID 9020169
2. [this protein] down-regulates the activity of AHR-ARNT (complex) by binding. PMID 9020169
3. [this protein] down-regulates the activity of ARNT by binding; target in AHR-ARNT. PMID 9020169

Regulator: SIM1
Identifier: P81133
Protein name: Single-minded homolog 1